a triacylglycerol + all-trans-retinol = an all-trans-retinyl ester + a diacylglycerol
Rhea reaction RHEA:44676

Left side:
- a triacylglycerol [triglyceride]: CHEBI:17855; formula C6H5O6R3, charge 0; SMILES [1*]C(=O)OCC(COC([3*])=O)OC([2*])=O
- all-trans-retinol: CHEBI:17336; formula C20H30O, charge 0; SMILES CC1=C(/C=C/C(C)=C/C=C/C(C)=C/CO)C(C)(C)CCC1
Right side:
- an all-trans-retinyl ester [all-trans-retinyl ester]: CHEBI:63410; formula C21H29O2R, charge 0; SMILES *C(=O)OC/C=C(C)/C=C/C=C(C)/C=C/C1=C(C)CCCC1(C)C
- a diacylglycerol [diglyceride]: CHEBI:18035; formula C5H6O5R2, charge 0; SMILES *OCC(CO*)O*
Reaction SMILES (left to right): [1*]C(=O)OCC(COC([3*])=O)OC([2*])=O.CC1=C(/C=C/C(C)=C/C=C/C(C)=C/CO)C(C)(C)CCC1>>*C(=O)OC/C=C(C)/C=C/C=C(C)/C=C/C1=C(C)CCCC1(C)C.*OCC(CO*)O*
Status: approved, chemically balanced.
General form of 3 reaction(s):
- 1,2,3-tri-(9Z-octadecenoyl)-glycerol + all-trans-retinol = all-trans-retinyl 9Z-octadecenoate + di-(9Z)-octadecenoylglycerol (RHEA:39987)
- a triacylglycerol + all-trans-retinol = an all-trans-retinyl ester + a 1,2-diacylglycerol (RHEA:78063)
- a triacylglycerol + all-trans-retinol = an all-trans-retinyl ester + a 1,3-diacylglycerol (RHEA:78067)

Enzymes curated in Swiss-Prot (5 proteins, 4 organisms):
- Homo sapiens (Human): PNPLA4, Patatin-like phospholipase domain-containing protein 4 (P41247; physiological direction left-to-right; experimental; PMID:17603008); PNPLA2, Patatin-like phospholipase domain-containing protein 2 (Q96AD5; physiological direction left-to-right; experimental; PMID:17603008)
- Bos taurus (Bovine): PNPLA2, Patatin-like phospholipase domain-containing protein 2 (Q2KI18; physiological direction left-to-right; by similarity)
- Mus musculus (Mouse): Pnpla2, Patatin-like phospholipase domain-containing protein 2 (Q8BJ56; physiological direction left-to-right; by similarity)
- Rattus norvegicus (Rat): Pnpla2, Patatin-like phospholipase domain-containing protein 2 (P0C548; physiological direction left-to-right; by similarity)

Literature: PMID:17603008
